Relations of Homo sapiens MIR1251 in Comparative Toxicogenomics Database, through Pathway Commons

MIR1251 is affected by progesterone [PMID 22950660].